Possible Homo sapiens genes, matched automatically to the figure's text: CD33, SIGLEC5, SOCS3, IFNG

Caption: Schematic diagram of the proposed pathway of CD33 siglec-mediated suppression of cellular function in Leishmania infection. On macrophage, after ligand (present on various pathogen surface) binding with CD33 related siglecs, immunoreceptor tyrosine-based inhibition motif (ITIM) present on the cytosolic portion of siglecs get activated by phosphorylation with SH2 family kinases (Lyn, Syk). Then Src homology 2 domain-containing phosphatases 1 and 2 (SHP1 and SHP2) bind with the ITIM and get activated. These activated SHPs further dephosphorylate various signaling molecules and suppress cellular activation. The target of SHPs might be p38 mitogen-activated protein kinases (p38 MAPK) or Akt or nuclear factor kappa-light-chain-enhancer of activated B cells (NF-kβ) and ultimately downregulate the effector functions of the cell. In macrophages this siglec-mediated pathway might regulate the polarization of macrophage function towards anti-inflammatory type by reducing Th1 cytokines (IFNγ) and increasing Th2 cytokines (IL-10) along with downregulating inducible nitric oxide synthase (iNOS) gene expression for nitric oxide (NO) secretion.
Paper: Sialic acids siglec interaction: A unique strategy to circumvent innate immune response by pathogens. Biswajit Khatua, et al. Indian J Med Res. 2013 Nov;138(5):648-662. PMC3928697, F5
Pathway figure: Proposed pathway of CD33 siglec-mediated suppression of cellular function in Leishmania infection
